MNXR100494: Exchange of hydrosulfide

Reaction: hydrogen sulfide (MNXM1366460) [side 1] = hydrogen sulfide (MNXM1366460) [side 2]
Mass and charge balanced. Transport between compartments.
Compounds:
- hydrogen sulfide (MNXM1366460; chebi:29919), HS, charge -1, SMILES [H][S-]

The same reaction in each source database:
- BiGG EX_HC00250_e (Exchange of hydrosulfide): Hydrosulfide [model boundary] = Hydrosulfide [extracellular]
- BiGG EX_h2s_e (Hydrogen sulfide exchange): Hydrogen sulfide [model boundary] = Hydrogen sulfide [extracellular]
- BiGG H2St1 (H2s transport (diffusion)): Hydrogen sulfide [extracellular] = Hydrogen sulfide [cytosol]
- BiGG H2St1pp (H2s transport (periplasm)): Hydrogen sulfide [periplasm] = Hydrogen sulfide [cytosol]
- BiGG H2St_h (Hydrogen sulfide diffusion between the cytosol and chloroplast): Hydrogen sulfide [cytosol] = Hydrogen sulfide [chloroplast]
- BiGG H2St_m (Hydrogen sulfide diffusion between the cytosol and mitochondria): Hydrogen sulfide [mitochondrion] = Hydrogen sulfide [cytosol]
- BiGG H2Stex (H2s transport via diffusion (extracellular to periplasm)): Hydrogen sulfide [periplasm] = Hydrogen sulfide [extracellular]
- BiGG r0940 (Free diffusion): Hydrosulfide [extracellular] = Hydrosulfide [cytosol]
- MetaCyc TRANS-RXN-310 (hydrogen sulfide diffusion): hydrogen sulfide [inside] <=> hydrogen sulfide [outside]
- ModelSEED rxn08689 (h2s transport (periplasm); H2St1pp; JM_Cre_673; h2s transport; h2s transport (diffusion); h2s transport via diffusion): H2S [inside] = H2S [outside]
- ModelSEED rxn08690 (h2s transport via diffusion (extracellular to periplasm); H2Stex; JM_Cre_673; h2s transport; h2s transport (diffusion); h2s transport via diffusion): H2S [inside] = H2S [outside]
- ModelSEED rxn10541 (h2s transport (diffusion); H2St; JM_Cre_673; h2s transport; h2s transport via diffusion): H2S [outside] = H2S [inside]
- ModelSEED rxn29732 (TRANS-RXNBWI-115401.ce.maizeexp.CPD-7046_CPD-7046; JM_Cre_673; h2s transport; h2s transport (diffusion); h2s transport via diffusion): H2S [outside] = H2S [inside]
- ModelSEED rxn32852 (JM_Cre_673; TR_met884_c_m; h2s transport; h2s transport (diffusion); h2s transport via diffusion): H2S [inside] = H2S [outside]
- ModelSEED rxn34076 (JM_Cre_673; h2s transport; h2s transport (diffusion); h2s transport via diffusion): H2S [inside] = H2S [outside]
- ModelSEED rxn38729 (TRANS-RXNBWI-115401.cm.maizeexp.CPD-7046_CPD-7046; JM_Cre_673; h2s transport; h2s transport (diffusion); h2s transport via diffusion): H2S [inside] = H2S [outside]
- VMH H2St: Hydrogen sulfide [extracellular] => Hydrogen sulfide [cytosol]
- VMH H2Stex: Hydrogen sulfide [extracellular] => Hydrogen sulfide [periplasm]
- VMH H2Stpp: Hydrogen sulfide [periplasm] => Hydrogen sulfide [cytosol]
- VMH r0940: hydrosulfide [cytosol] => hydrosulfide [extracellular]
